triethylene glycol dimethacrylate
Mus musculus, Comparative Toxicogenomics Database, MeSH C020946

Triethylene glycol dimethacrylate results in increased activity of protein:
- Casp3, Casp8, Casp9 (PMID 24307521)

Triethylene glycol dimethacrylate results in increased expression of protein:
- Bax, Sqstm1 (PMID 33684387)

Triethylene glycol dimethacrylate results in decreased phosphorylation of protein:
- Akt1 (PMID 33689844)

Triethylene glycol dimethacrylate results in increased cleavage of protein:
- Casp3 (PMID 33684387)

Triethylene glycol dimethacrylate affects the activity of protein:
- Cs (PMID 33684387)

Triethylene glycol dimethacrylate affects the localization of protein:
- Sqstm1 (PMID 33689844)

Interactions in context:
- 2-(4-morpholinyl)-8-phenyl-4H-1-benzopyran-4-one inhibits the reaction [notoginsenoside R1 inhibits the reaction [triethylene glycol dimethacrylate results in decreased phosphorylation of AKT1 protein]] (PMID 33689844)
- notoginsenoside R1 inhibits the reaction [triethylene glycol dimethacrylate results in decreased phosphorylation of AKT1 protein] (PMID 33689844)
- 2-(4-morpholinyl)-8-phenyl-4H-1-benzopyran-4-one inhibits the reaction [notoginsenoside R1 inhibits the reaction [triethylene glycol dimethacrylate results in increased expression of BAX protein]] (PMID 33689844)
- 3-(2,4-dichloro-5-methoxyphenyl)-2-sulfanyl-4(3H)-quinazolinone inhibits the reaction [notoginsenoside R1 inhibits the reaction [triethylene glycol dimethacrylate results in increased expression of BAX protein]] (PMID 33689844)
- Anisomycin promotes the reaction [triethylene glycol dimethacrylate results in increased expression of BAX protein] (PMID 33684387)
- Chloroquine promotes the reaction [triethylene glycol dimethacrylate results in increased expression of BAX protein] (PMID 33684387)
- Cyclosporine inhibits the reaction [notoginsenoside R1 inhibits the reaction [triethylene glycol dimethacrylate results in increased expression of BAX protein]] (PMID 33689844)
- notoginsenoside R1 inhibits the reaction [triethylene glycol dimethacrylate results in increased expression of BAX protein] (PMID 33689844)
- pyrazolanthrone inhibits the reaction [triethylene glycol dimethacrylate results in increased expression of BAX protein] (PMID 33684387)
- Sirolimus inhibits the reaction [triethylene glycol dimethacrylate results in increased expression of BAX protein] (PMID 33684387)
- 2-(4-morpholinyl)-8-phenyl-4H-1-benzopyran-4-one inhibits the reaction [notoginsenoside R1 inhibits the reaction [triethylene glycol dimethacrylate results in increased cleavage of CASP3 protein]] (PMID 33689844)
- 3-(2,4-dichloro-5-methoxyphenyl)-2-sulfanyl-4(3H)-quinazolinone inhibits the reaction [notoginsenoside R1 inhibits the reaction [triethylene glycol dimethacrylate results in increased cleavage of CASP3 protein]] (PMID 33689844)
- Anisomycin promotes the reaction [triethylene glycol dimethacrylate results in increased cleavage of CASP3 protein] (PMID 33684387)
- Chloroquine promotes the reaction [triethylene glycol dimethacrylate results in increased cleavage of CASP3 protein] (PMID 33684387)
- Cyclosporine inhibits the reaction [notoginsenoside R1 inhibits the reaction [triethylene glycol dimethacrylate results in increased cleavage of CASP3 protein]] (PMID 33689844)
- notoginsenoside R1 inhibits the reaction [triethylene glycol dimethacrylate results in increased cleavage of CASP3 protein] (PMID 33689844)
- pyrazolanthrone inhibits the reaction [triethylene glycol dimethacrylate results in increased cleavage of CASP3 protein] (PMID 33684387)
- Sirolimus inhibits the reaction [triethylene glycol dimethacrylate results in increased cleavage of CASP3 protein] (PMID 33684387)
- Anisomycin affects the reaction [triethylene glycol dimethacrylate affects the activity of CS protein] (PMID 33684387)
- Chloroquine affects the reaction [triethylene glycol dimethacrylate affects the activity of CS protein] (PMID 33684387)
- pyrazolanthrone affects the reaction [triethylene glycol dimethacrylate affects the activity of CS protein] (PMID 33684387)
- Sirolimus affects the reaction [triethylene glycol dimethacrylate affects the activity of CS protein] (PMID 33684387)
- hydroxyethyl methacrylate promotes the reaction [triethylene glycol dimethacrylate inhibits the reaction [Lipopolysaccharides results in increased secretion of IL1B protein]] (PMID 23182953)
- triethylene glycol dimethacrylate inhibits the reaction [Lipopolysaccharides results in increased expression of IL1B protein] (PMID 23182953)
- triethylene glycol dimethacrylate inhibits the reaction [Lipopolysaccharides results in increased secretion of IL1B protein] (PMID 23182953)
- triethylene glycol dimethacrylate promotes the reaction [hydroxyethyl methacrylate inhibits the reaction [Lipopolysaccharides results in increased secretion of IL1B protein]] (PMID 23182953)
- 2-(4-morpholinyl)-8-phenyl-4H-1-benzopyran-4-one inhibits the reaction [notoginsenoside R1 inhibits the reaction [triethylene glycol dimethacrylate results in decreased expression of and affects the localization of NFE2L2 protein]] (PMID 33689844)
- notoginsenoside R1 inhibits the reaction [triethylene glycol dimethacrylate results in decreased expression of and affects the localization of NFE2L2 protein] (PMID 33689844)
- triethylene glycol dimethacrylate results in decreased expression of and affects the localization of NFE2L2 protein (PMID 33689844)
- 2-(4-morpholinyl)-8-phenyl-4H-1-benzopyran-4-one inhibits the reaction [notoginsenoside R1 inhibits the reaction [triethylene glycol dimethacrylate affects the localization of SQSTM1 protein]] (PMID 33689844)
- Anisomycin promotes the reaction [triethylene glycol dimethacrylate results in increased expression of SQSTM1 protein] (PMID 33684387)
- Chloroquine promotes the reaction [triethylene glycol dimethacrylate results in increased expression of SQSTM1 protein] (PMID 33684387)
- notoginsenoside R1 inhibits the reaction [triethylene glycol dimethacrylate affects the localization of SQSTM1 protein] (PMID 33689844)
- pyrazolanthrone inhibits the reaction [triethylene glycol dimethacrylate results in increased expression of SQSTM1 protein] (PMID 33684387)
- Sirolimus inhibits the reaction [triethylene glycol dimethacrylate results in increased expression of SQSTM1 protein] (PMID 33684387)
- triethylene glycol dimethacrylate inhibits the reaction [Lipopolysaccharides results in increased secretion of TNF protein] (PMID 23182953)

Effects on cell and tissue processes:
- triethylene glycol dimethacrylate results in increased apoptotic DNA fragmentation, in Macrophages, Cell Line (PMID 24307521)
- 2-(4-morpholinyl)-8-phenyl-4H-1-benzopyran-4-one inhibits the reaction [notoginsenoside R1 inhibits the reaction [triethylene glycol dimethacrylate results in increased apoptotic process]], in Dental Papilla, Cell Line (PMID 33689844)
- 3-(2,4-dichloro-5-methoxyphenyl)-2-sulfanyl-4(3H)-quinazolinone inhibits the reaction [notoginsenoside R1 inhibits the reaction [triethylene glycol dimethacrylate results in increased apoptotic process]], in Dental Papilla, Cell Line (PMID 33689844)
- Anisomycin affects the reaction [triethylene glycol dimethacrylate affects apoptotic process], in Odontoblasts, Cell Line (PMID 33684387)
- Chloroquine affects the reaction [triethylene glycol dimethacrylate affects apoptotic process], in Odontoblasts, Cell Line (PMID 33684387)
- Cyclosporine inhibits the reaction [notoginsenoside R1 inhibits the reaction [triethylene glycol dimethacrylate results in increased apoptotic process]], in Dental Papilla, Cell Line (PMID 33689844)
- notoginsenoside R1 inhibits the reaction [triethylene glycol dimethacrylate results in increased apoptotic process], in Dental Papilla, Cell Line (PMID 33689844)
- pyrazolanthrone affects the reaction [triethylene glycol dimethacrylate affects apoptotic process], in Odontoblasts, Cell Line (PMID 33684387)
- Sirolimus affects the reaction [triethylene glycol dimethacrylate affects apoptotic process], in Odontoblasts, Cell Line (PMID 33684387)
- triethylene glycol dimethacrylate affects apoptotic process, in Odontoblasts, Cell Line (PMID 33684387)
- triethylene glycol dimethacrylate results in increased apoptotic process, in Dental Papilla, Cell Line (PMID 33689844)
- Anisomycin promotes the reaction [triethylene glycol dimethacrylate results in decreased ATP hydrolysis activity], in Odontoblasts, Cell Line, Mitochondria (PMID 33684387)
- Chloroquine promotes the reaction [triethylene glycol dimethacrylate results in decreased ATP hydrolysis activity], in Odontoblasts, Cell Line, Mitochondria (PMID 33684387)
- pyrazolanthrone inhibits the reaction [triethylene glycol dimethacrylate results in decreased ATP hydrolysis activity], in Odontoblasts, Cell Line, Mitochondria (PMID 33684387)
- Sirolimus inhibits the reaction [triethylene glycol dimethacrylate results in decreased ATP hydrolysis activity], in Odontoblasts, Cell Line, Mitochondria (PMID 33684387)
- triethylene glycol dimethacrylate results in decreased ATP hydrolysis activity, in Odontoblasts, Cell Line, Mitochondria (PMID 33684387)
- 2-(4-morpholinyl)-8-phenyl-4H-1-benzopyran-4-one inhibits the reaction [notoginsenoside R1 inhibits the reaction [[triethylene glycol dimethacrylate affects ATP metabolic process] which results in decreased abundance of Adenosine Triphosphate]], in Dental Papilla, Cell Line (PMID 33689844)
- 3-(2,4-dichloro-5-methoxyphenyl)-2-sulfanyl-4(3H)-quinazolinone inhibits the reaction [notoginsenoside R1 inhibits the reaction [[triethylene glycol dimethacrylate affects ATP metabolic process] which results in decreased abundance of Adenosine Triphosphate]], in Dental Papilla, Cell Line (PMID 33689844)
- Anisomycin affects the reaction [[triethylene glycol dimethacrylate affects ATP metabolic process] which affects the abundance of Adenosine Triphosphate], in Odontoblasts, Cell Line (PMID 33684387)
- Chloroquine affects the reaction [[triethylene glycol dimethacrylate affects ATP metabolic process] which affects the abundance of Adenosine Triphosphate], in Odontoblasts, Cell Line (PMID 33684387)
- Cyclosporine inhibits the reaction [notoginsenoside R1 inhibits the reaction [[triethylene glycol dimethacrylate affects ATP metabolic process] which results in decreased abundance of Adenosine Triphosphate]], in Dental Papilla, Cell Line (PMID 33689844)
- notoginsenoside R1 inhibits the reaction [[triethylene glycol dimethacrylate affects ATP metabolic process] which results in decreased abundance of Adenosine Triphosphate], in Dental Papilla, Cell Line (PMID 33689844)
- pyrazolanthrone affects the reaction [[triethylene glycol dimethacrylate affects ATP metabolic process] which affects the abundance of Adenosine Triphosphate], in Odontoblasts, Cell Line (PMID 33684387)
- Sirolimus affects the reaction [[triethylene glycol dimethacrylate affects ATP metabolic process] which affects the abundance of Adenosine Triphosphate], in Odontoblasts, Cell Line (PMID 33684387)
- triethylene glycol dimethacrylate affects ATP metabolic process, in Odontoblasts, Cell Line (PMID 33684387)
- triethylene glycol dimethacrylate affects ATP metabolic process, in Dental Papilla, Cell Line (PMID 33689844)
- [triethylene glycol dimethacrylate affects ATP metabolic process] which affects the abundance of Adenosine Triphosphate, in Odontoblasts, Cell Line (PMID 33684387)
- [triethylene glycol dimethacrylate affects ATP metabolic process] which results in decreased abundance of Adenosine Triphosphate, in Dental Papilla, Cell Line (PMID 33689844)
- triethylene glycol dimethacrylate results in increased cell death, in Macrophages, Cell Line (PMID 24307521)
- 2-(4-morpholinyl)-8-phenyl-4H-1-benzopyran-4-one inhibits the reaction [notoginsenoside R1 inhibits the reaction [triethylene glycol dimethacrylate results in decreased cellular metabolic process]], in Dental Papilla, Cell Line (PMID 33689844)
- 3-(2,4-dichloro-5-methoxyphenyl)-2-sulfanyl-4(3H)-quinazolinone inhibits the reaction [notoginsenoside R1 inhibits the reaction [triethylene glycol dimethacrylate results in decreased cellular metabolic process]], in Dental Papilla, Cell Line (PMID 33689844)
- Anisomycin promotes the reaction [triethylene glycol dimethacrylate results in decreased cellular metabolic process], in Odontoblasts, Cell Line (PMID 33684387)
- Chloroquine promotes the reaction [triethylene glycol dimethacrylate results in decreased cellular metabolic process], in Odontoblasts, Cell Line (PMID 33684387)
- Cyclosporine inhibits the reaction [notoginsenoside R1 inhibits the reaction [triethylene glycol dimethacrylate results in decreased cellular metabolic process]], in Dental Papilla, Cell Line (PMID 33689844)
- notoginsenoside R1 inhibits the reaction [triethylene glycol dimethacrylate results in decreased cellular metabolic process], in Dental Papilla, Cell Line (PMID 33689844)
- pyrazolanthrone inhibits the reaction [triethylene glycol dimethacrylate results in decreased cellular metabolic process], in Odontoblasts, Cell Line (PMID 33684387)
- Sirolimus inhibits the reaction [triethylene glycol dimethacrylate results in decreased cellular metabolic process], in Odontoblasts, Cell Line (PMID 33684387)
- triethylene glycol dimethacrylate results in decreased cellular metabolic process, in Odontoblasts, Cell Line (PMID 33684387)
- triethylene glycol dimethacrylate results in decreased cellular metabolic process, in Dental Papilla, Cell Line (PMID 33689844)
- 2-(4-morpholinyl)-8-phenyl-4H-1-benzopyran-4-one inhibits the reaction [notoginsenoside R1 inhibits the reaction [triethylene glycol dimethacrylate results in increased mitochondrial depolarization]], in Dental Papilla, Cell Line, Mitochondria (PMID 33689844)
- 3-(2,4-dichloro-5-methoxyphenyl)-2-sulfanyl-4(3H)-quinazolinone inhibits the reaction [notoginsenoside R1 inhibits the reaction [triethylene glycol dimethacrylate results in increased mitochondrial depolarization]], in Dental Papilla, Cell Line, Mitochondria (PMID 33689844)
- notoginsenoside R1 inhibits the reaction [triethylene glycol dimethacrylate results in increased mitochondrial depolarization], in Dental Papilla, Cell Line, Mitochondria (PMID 33689844)
- triethylene glycol dimethacrylate results in increased mitochondrial depolarization, in Dental Papilla, Cell Line, Mitochondria (PMID 33689844)
- 2-(4-morpholinyl)-8-phenyl-4H-1-benzopyran-4-one inhibits the reaction [[notoginsenoside R1 co-treated with triethylene glycol dimethacrylate] results in increased mitophagy], in Dental Papilla, Cell Line, Mitochondria (PMID 33689844)
- [notoginsenoside R1 co-treated with triethylene glycol dimethacrylate] results in increased mitophagy, in Dental Papilla, Cell Line, Mitochondria (PMID 33689844)
- 2-(4-morpholinyl)-8-phenyl-4H-1-benzopyran-4-one inhibits the reaction [[notoginsenoside R1 co-treated with triethylene glycol dimethacrylate] results in increased mitophagy by induced vacuole formation], in Dental Papilla, Cell Line, Mitochondria, Vacuoles (PMID 33689844)
- 3-(2,4-dichloro-5-methoxyphenyl)-2-sulfanyl-4(3H)-quinazolinone inhibits the reaction [[notoginsenoside R1 co-treated with triethylene glycol dimethacrylate] results in increased mitophagy by induced vacuole formation], in Dental Papilla, Cell Line, Mitochondria, Vacuoles (PMID 33689844)
- Cyclosporine inhibits the reaction [[notoginsenoside R1 co-treated with triethylene glycol dimethacrylate] results in increased mitophagy by induced vacuole formation], in Dental Papilla, Cell Line, Mitochondria, Vacuoles (PMID 33689844)
- [notoginsenoside R1 co-treated with triethylene glycol dimethacrylate] results in increased mitophagy by induced vacuole formation, in Dental Papilla, Cell Line, Mitochondria, Vacuoles (PMID 33689844)
- triethylene glycol dimethacrylate results in increased negative regulation of mitotic cell cycle, in Macrophages, Cell Line (PMID 24307521)
- Anisomycin promotes the reaction [triethylene glycol dimethacrylate results in increased protein lipidation], in Odontoblasts, Cell Line (PMID 33684387)
- Chloroquine promotes the reaction [triethylene glycol dimethacrylate results in increased protein lipidation], in Odontoblasts, Cell Line (PMID 33684387)
- pyrazolanthrone inhibits the reaction [triethylene glycol dimethacrylate results in increased protein lipidation], in Odontoblasts, Cell Line (PMID 33684387)
- Sirolimus promotes the reaction [triethylene glycol dimethacrylate results in increased protein lipidation], in Odontoblasts, Cell Line (PMID 33684387)
- triethylene glycol dimethacrylate results in increased protein lipidation, in Odontoblasts, Cell Line (PMID 33684387)
- 2-(4-morpholinyl)-8-phenyl-4H-1-benzopyran-4-one inhibits the reaction [notoginsenoside R1 inhibits the reaction [[triethylene glycol dimethacrylate affects reactive oxygen species metabolic process] which results in increased abundance of Reactive Oxygen Species]], in Dental Papilla, Cell Line, Mitochondria (PMID 33689844)
- 3-(2,4-dichloro-5-methoxyphenyl)-2-sulfanyl-4(3H)-quinazolinone inhibits the reaction [notoginsenoside R1 inhibits the reaction [[triethylene glycol dimethacrylate affects reactive oxygen species metabolic process] which results in increased abundance of Reactive Oxygen Species]], in Dental Papilla, Cell Line, Mitochondria (PMID 33689844)
- Anisomycin affects the reaction [[triethylene glycol dimethacrylate affects reactive oxygen species metabolic process] which affects the abundance of Reactive Oxygen Species], in Odontoblasts, Cell Line, Mitochondria (PMID 33684387)
- Chloroquine affects the reaction [[triethylene glycol dimethacrylate affects reactive oxygen species metabolic process] which affects the abundance of Reactive Oxygen Species], in Odontoblasts, Cell Line, Mitochondria (PMID 33684387)
- Cyclosporine inhibits the reaction [notoginsenoside R1 inhibits the reaction [[triethylene glycol dimethacrylate affects reactive oxygen species metabolic process] which results in increased abundance of Reactive Oxygen Species]], in Dental Papilla, Cell Line, Mitochondria (PMID 33689844)
- notoginsenoside R1 inhibits the reaction [[triethylene glycol dimethacrylate affects reactive oxygen species metabolic process] which results in increased abundance of Reactive Oxygen Species], in Dental Papilla, Cell Line, Mitochondria (PMID 33689844)
- pyrazolanthrone affects the reaction [[triethylene glycol dimethacrylate affects reactive oxygen species metabolic process] which affects the abundance of Reactive Oxygen Species], in Odontoblasts, Cell Line, Mitochondria (PMID 33684387)
- Sirolimus affects the reaction [[triethylene glycol dimethacrylate affects reactive oxygen species metabolic process] which affects the abundance of Reactive Oxygen Species], in Odontoblasts, Cell Line, Mitochondria (PMID 33684387)
- triethylene glycol dimethacrylate affects reactive oxygen species metabolic process, in Odontoblasts, Cell Line, Mitochondria (PMID 33684387)
- triethylene glycol dimethacrylate affects reactive oxygen species metabolic process, in Dental Papilla, Cell Line, Mitochondria (PMID 33689844)
- [triethylene glycol dimethacrylate affects reactive oxygen species metabolic process] which affects the abundance of Reactive Oxygen Species, in Odontoblasts, Cell Line, Mitochondria (PMID 33684387)
- [triethylene glycol dimethacrylate affects reactive oxygen species metabolic process] which results in increased abundance of Reactive Oxygen Species, in Dental Papilla, Cell Line, Mitochondria (PMID 33689844)
- Anisomycin affects the reaction [triethylene glycol dimethacrylate affects regulation of mitochondrial membrane potential], in Odontoblasts, Cell Line, Mitochondria (PMID 33684387)
- Chloroquine affects the reaction [triethylene glycol dimethacrylate affects regulation of mitochondrial membrane potential], in Odontoblasts, Cell Line, Mitochondria (PMID 33684387)
- pyrazolanthrone affects the reaction [triethylene glycol dimethacrylate affects regulation of mitochondrial membrane potential], in Odontoblasts, Cell Line, Mitochondria (PMID 33684387)
- Sirolimus affects the reaction [triethylene glycol dimethacrylate affects regulation of mitochondrial membrane potential], in Odontoblasts, Cell Line, Mitochondria (PMID 33684387)
- triethylene glycol dimethacrylate affects regulation of mitochondrial membrane potential, in Odontoblasts, Cell Line, Mitochondria (PMID 33684387)
- Anisomycin affects the reaction [triethylene glycol dimethacrylate affects ubiquinol-cytochrome-c reductase activity], in Odontoblasts, Cell Line, Mitochondria (PMID 33684387)
- Chloroquine affects the reaction [triethylene glycol dimethacrylate affects ubiquinol-cytochrome-c reductase activity], in Odontoblasts, Cell Line, Mitochondria (PMID 33684387)
- pyrazolanthrone affects the reaction [triethylene glycol dimethacrylate affects ubiquinol-cytochrome-c reductase activity], in Odontoblasts, Cell Line, Mitochondria (PMID 33684387)
- Sirolimus affects the reaction [triethylene glycol dimethacrylate affects ubiquinol-cytochrome-c reductase activity], in Odontoblasts, Cell Line, Mitochondria (PMID 33684387)
- triethylene glycol dimethacrylate affects ubiquinol-cytochrome-c reductase activity, in Odontoblasts, Cell Line, Mitochondria (PMID 33684387)
